SynGO synapse annotation of NLGN4X
Organism: Homo sapiens
Type: Gene Ontology causal activity model
Rationale: "Neuroligins are adhesion proteins of the postsynaptic membrane (Graf et al., 2004, Song et al., 1999)" (PMID:15620359, PMID:9927700) The Human NLGN4 gene is quite distinct from Mouse NLGN4 ("Nlgn4-like") and e.g. absent from Rat genome (Figure 1a). In this study, Human embryonic stem cells (ESCs) were differentiated into excitatory neurons (iN cells) with dorsal forebrain characteristics by expressing the transcription factor Ngn2 (Ngn2 iN cells). These are devoid of NLGN4 protein (Figure 1E) and thus used to assess the effect of NLGN4 gain of function. 5 weeks after transducing NLGN4 into these cells, authors found more Synapsin1/Homer1-positive puncta along dendrites than control neurons whereas puncta intensity and size were unchanged, suggesting that NLGN4 overexpression increased synapse numbers (Figures 2B and S2A). However, electrophysiological recordings showed that NLGN4 overexpression decreased the frequency (but not amplitude) of spontaneous excitatory postsynaptic currents (sEPSCs), which represent mostly miniature EPSCs in these type of cultures, i.e., non-action potential triggered synaptic transmission (Figure 2C; Zhang et al., 2013). Moreover, NLGN4 overexpression decreased the amplitude of action potential-triggered synaptic transmission (Figure 2D). Authors concluded that "These experiments suggest that NLGN4 overexpressed induced the formation of new synapses, but simultaneously decreased the fraction of synapses that are functional". Experimental description: Results: "We then aimed to investigate the subcellular localization of NLGN4, but the lack of antibodies made direct labeling impossible. Thus, we knocked-in the human influenza hemagglutinin (HA) into the human NLGN4 gene (C-terminal to the extracellular sequence) in ESCs" Note that the NLGN4 protein used in this study is actually the X-linked variant; NLGN4X. Partial AA sequence from Figure S1A shows "TCPPDYTLTLRRSPDDIPL". Note that the last AA in this range is L, matching NLGN4X (while NLGN4Y sequence would be the same except for last AA, which should be F for the Y-linked variant). See further FASTA for uniprot records Q8N0W4 and Q8NFZ3

Annotated activities:
1. activity of NLGN4X [PMID 31257103]
   part of: modulation of chemical synaptic transmission [PMID 31257103]

Gene products: NLGN4X